Pathway: 7,8-dihydroneopterin triphosphate biosynthesis
Organism: Burkholderia pseudomallei (strain 668)

Class: Cofactor biosynthesis

Sub-pathway: 7,8-dihydroneopterin triphosphate from GTP
Step 1 of 1: GTP cyclohydrolase FolE2, gene folE2 (BURPS668_A2533), UniProt A3NMF5, EC 3.5.4.16
  GTP + H2O = 7,8-dihydroneopterin 3'-triphosphate + formate + H(+) [RHEA:17473]
  Function: Converts GTP to 7,8-dihydroneopterin triphosphate.
  Evidence for the pathway: by sequence model
